Relations of Homo sapiens LINC00265 in Comparative Toxicogenomics Database, through Pathway Commons
Gene-to-gene relations here were derived automatically, often by joining two papers through a shared chemical. They need not mean that one gene acts on the other.

LINC00265 has its expression controlled by INS [PMID 28628672].
LINC00265 is affected by (+)-catechin [PMID 24763279]; 3-isobutyl-1-methyl-7H-xanthine [PMID 28628672]; 4,4'-sulfonyldiphenol [PMID 28628672]; N,N-diethyl-m-toluamide [PMID 28991164]; aristolochic acid A [PMID 33212167]; butanal [PMID 26079696]; dexamethasone [PMID 28628672]; dicrotophos [PMID 28302478]; fipronil [PMID 28991164]; indometacin [PMID 28628672]; silicon dioxide [PMID 25895662]; valproic acid [PMID 29154799]; vorinostat [PMID 27188386].